benzyloxycarbonyl-isoleucyl-glutamyl-threonyl-aspartic acid fluoromethyl ketone (part 1 of 2)
Homo sapiens, Comparative Toxicogenomics Database, MeSH C403753

Benzyloxycarbonyl-isoleucyl-glutamyl-threonyl-aspartic acid fluoromethyl ketone results in decreased degradation of mRNA:
- RNY1, RNY3, RNY4, RNY5 (PMID 10455152)

Benzyloxycarbonyl-isoleucyl-glutamyl-threonyl-aspartic acid fluoromethyl ketone results in decreased expression of protein:
- CASP3 (PMID 29990575)

Benzyloxycarbonyl-isoleucyl-glutamyl-threonyl-aspartic acid fluoromethyl ketone results in decreased activity of protein:
- CASP8 (PMID 12902349)

Benzyloxycarbonyl-isoleucyl-glutamyl-threonyl-aspartic acid fluoromethyl ketone results in increased expression of protein:
- CASP8 (PMID 37209937)

Benzyloxycarbonyl-isoleucyl-glutamyl-threonyl-aspartic acid fluoromethyl ketone results in decreased degradation of protein:
- SNRNP70 (PMID 10455152)

Interactions in context:
- benzyloxycarbonyl-isoleucyl-glutamyl-threonyl-aspartic acid fluoromethyl ketone inhibits the reaction [Bortezomib results in increased cleavage of ATM protein] (PMID 12393500)
- [benzyloxycarbonyl-isoleucyl-glutamyl-threonyl-aspartic acid fluoromethyl ketone results in decreased activity of CASP8 protein] inhibits the reaction [Resveratrol results in increased localization of BAK1 protein] (PMID 12902349)
- benzyloxycarbonyl-isoleucyl-glutamyl-threonyl-aspartic acid fluoromethyl ketone analog inhibits the reaction [Resveratrol results in increased localization of BAX protein] (PMID 12902349)
- [benzyloxycarbonyl-isoleucyl-glutamyl-threonyl-aspartic acid fluoromethyl ketone results in decreased activity of CASP8 protein] inhibits the reaction [Resveratrol results in increased localization of BAX protein] (PMID 12902349)
- benzyloxycarbonyl-isoleucyl-glutamyl-threonyl-aspartic acid fluoromethyl ketone inhibits the reaction [alpha-Tocopherol analog results in decreased expression of BCL2 protein] (PMID 20686688)
- benzyloxycarbonyl-isoleucyl-glutamyl-threonyl-aspartic acid fluoromethyl ketone inhibits the reaction [Cadmium results in increased cleavage of BID protein] (PMID 10970901)
- benzyloxycarbonyl-isoleucyl-glutamyl-threonyl-aspartic acid fluoromethyl ketone inhibits the reaction [nimesulide results in increased cleavage of and results in increased activity of BID protein] (PMID 19360361)
- benzyloxycarbonyl-isoleucyl-glutamyl-threonyl-aspartic acid fluoromethyl ketone inhibits the reaction [N,N-dimethylphytosphingosine results in increased cleavage of BID protein] (PMID 19481559)
- benzyloxycarbonyl-isoleucyl-glutamyl-threonyl-aspartic acid fluoromethyl ketone inhibits the reaction [3-methyladenine promotes the reaction [ABT-737 promotes the reaction [Celecoxib results in increased cleavage of CASP3 protein]]] (PMID 20104024)
- benzyloxycarbonyl-isoleucyl-glutamyl-threonyl-aspartic acid fluoromethyl ketone inhibits the reaction [3-methyladenine promotes the reaction [Celecoxib promotes the reaction [ABT-737 results in increased cleavage of CASP3 protein]]] (PMID 20104024)
- benzyloxycarbonyl-isoleucyl-glutamyl-threonyl-aspartic acid fluoromethyl ketone inhibits the reaction [5-methylselenylmethyl-2'-deoxyuridine results in increased activity of CASP3 protein] (PMID 22002103)
- benzyloxycarbonyl-isoleucyl-glutamyl-threonyl-aspartic acid fluoromethyl ketone inhibits the reaction [5-phenylselenylmethyl-2'-deoxyuridine results in increased activity of CASP3 protein] (PMID 22002103)
- benzyloxycarbonyl-isoleucyl-glutamyl-threonyl-aspartic acid fluoromethyl ketone inhibits the reaction [ABT-737 promotes the reaction [Celecoxib results in increased cleavage of CASP3 protein]] (PMID 20104024)
- benzyloxycarbonyl-isoleucyl-glutamyl-threonyl-aspartic acid fluoromethyl ketone inhibits the reaction [artenimol results in increased cleavage of CASP3 protein] (PMID 34655567)
- benzyloxycarbonyl-isoleucyl-glutamyl-threonyl-aspartic acid fluoromethyl ketone inhibits the reaction [Celecoxib promotes the reaction [ABT-737 results in increased cleavage of CASP3 protein]] (PMID 20104024)
- benzyloxycarbonyl-isoleucyl-glutamyl-threonyl-aspartic acid fluoromethyl ketone inhibits the reaction [dioscin results in increased expression of CASP3 protein] (PMID 29990575)
- benzyloxycarbonyl-isoleucyl-glutamyl-threonyl-aspartic acid fluoromethyl ketone inhibits the reaction [methyl protodioscin results in increased expression of CASP3 protein] (PMID 31271762)
- benzyloxycarbonyl-isoleucyl-glutamyl-threonyl-aspartic acid fluoromethyl ketone inhibits the reaction [Mustard Gas results in increased activity of CASP3 protein] (PMID 20226831)
- benzyloxycarbonyl-isoleucyl-glutamyl-threonyl-aspartic acid fluoromethyl ketone inhibits the reaction [[Niflumic Acid co-treated with ciglitazone] results in increased cleavage of CASP3 protein] (PMID 21067863)
- benzyloxycarbonyl-isoleucyl-glutamyl-threonyl-aspartic acid fluoromethyl ketone inhibits the reaction [nimesulide results in increased cleavage of and results in increased activity of CASP3 protein] (PMID 19360361)
- benzyloxycarbonyl-isoleucyl-glutamyl-threonyl-aspartic acid fluoromethyl ketone inhibits the reaction [N,N-dimethylphytosphingosine results in increased cleavage of and results in increased activity of CASP3 protein] (PMID 19481559)
- benzyloxycarbonyl-isoleucyl-glutamyl-threonyl-aspartic acid fluoromethyl ketone inhibits the reaction [Okadaic Acid results in increased cleavage of and results in increased activity of CASP3 protein] (PMID 19084044)
- benzyloxycarbonyl-isoleucyl-glutamyl-threonyl-aspartic acid fluoromethyl ketone inhibits the reaction [[Oxaliplatin co-treated with Ursodeoxycholic Acid] results in increased activity of CASP3 protein] (PMID 19728331)
- benzyloxycarbonyl-isoleucyl-glutamyl-threonyl-aspartic acid fluoromethyl ketone inhibits the reaction [[Resveratrol results in increased activity of CASP8 protein] which results in increased activity of CASP3 protein] (PMID 19423619)
- benzyloxycarbonyl-isoleucyl-glutamyl-threonyl-aspartic acid fluoromethyl ketone inhibits the reaction [Ursodeoxycholic Acid results in increased cleavage of and results in increased activity of CASP3 protein] (PMID 21362627)
- [saikosaponin D co-treated with benzyloxycarbonyl-isoleucyl-glutamyl-threonyl-aspartic acid fluoromethyl ketone] results in decreased expression of CASP3 protein (PMID 37209937)
- benzyloxycarbonyl-isoleucyl-glutamyl-threonyl-aspartic acid fluoromethyl ketone inhibits the reaction [Ursodeoxycholic Acid results in increased cleavage of and results in increased activity of CASP6 protein] (PMID 21362627)
- benzyloxycarbonyl-isoleucyl-glutamyl-threonyl-aspartic acid fluoromethyl ketone affects the reaction [CRABP2 protein affects the reaction [olaparib results in increased cleavage of CASP8 protein]] (PMID 38493911)
- benzyloxycarbonyl-isoleucyl-glutamyl-threonyl-aspartic acid fluoromethyl ketone inhibits the reaction [2-(3'-methoxyphenyl)-6-pyrrolidinyl-4-quinazolinone results in increased cleavage of CASP8 protein] (PMID 23523585)
- benzyloxycarbonyl-isoleucyl-glutamyl-threonyl-aspartic acid fluoromethyl ketone inhibits the reaction [3-methyladenine promotes the reaction [ABT-737 promotes the reaction [Celecoxib results in increased cleavage of CASP8 protein]]] (PMID 20104024)
- benzyloxycarbonyl-isoleucyl-glutamyl-threonyl-aspartic acid fluoromethyl ketone inhibits the reaction [3-methyladenine promotes the reaction [Celecoxib promotes the reaction [ABT-737 results in increased cleavage of CASP8 protein]]] (PMID 20104024)
- benzyloxycarbonyl-isoleucyl-glutamyl-threonyl-aspartic acid fluoromethyl ketone inhibits the reaction [ABT-737 promotes the reaction [Celecoxib results in increased cleavage of CASP8 protein]] (PMID 20104024)
- benzyloxycarbonyl-isoleucyl-glutamyl-threonyl-aspartic acid fluoromethyl ketone inhibits the reaction [[Arsenic Trioxide co-treated with TNF protein] results in increased cleavage of and results in increased activity of CASP8 protein] (PMID 17673311)
- benzyloxycarbonyl-isoleucyl-glutamyl-threonyl-aspartic acid fluoromethyl ketone inhibits the reaction [Betaxolol results in increased expression of CASP8 protein] (PMID 38325520)
- benzyloxycarbonyl-isoleucyl-glutamyl-threonyl-aspartic acid fluoromethyl ketone inhibits the reaction [Celecoxib promotes the reaction [ABT-737 results in increased cleavage of CASP8 protein]] (PMID 20104024)
- benzyloxycarbonyl-isoleucyl-glutamyl-threonyl-aspartic acid fluoromethyl ketone inhibits the reaction [ciglitazone promotes the reaction [Niflumic Acid results in increased activity of CASP8 protein]] (PMID 21067863)
- benzyloxycarbonyl-isoleucyl-glutamyl-threonyl-aspartic acid fluoromethyl ketone inhibits the reaction [danthron results in increased activity of CASP8 protein] (PMID 21126053)
- benzyloxycarbonyl-isoleucyl-glutamyl-threonyl-aspartic acid fluoromethyl ketone inhibits the reaction [Fungal Polysaccharides results in increased cleavage of CASP8 protein] (PMID 33421460)
- benzyloxycarbonyl-isoleucyl-glutamyl-threonyl-aspartic acid fluoromethyl ketone inhibits the reaction [methyl protodioscin results in increased expression of CASP8 protein] (PMID 31271762)
- benzyloxycarbonyl-isoleucyl-glutamyl-threonyl-aspartic acid fluoromethyl ketone inhibits the reaction [Nickel results in increased cleavage of CASP8 protein] (PMID 24840272)
- benzyloxycarbonyl-isoleucyl-glutamyl-threonyl-aspartic acid fluoromethyl ketone inhibits the reaction [Niflumic Acid promotes the reaction [ciglitazone results in increased activity of CASP8 protein]] (PMID 21067863)
- benzyloxycarbonyl-isoleucyl-glutamyl-threonyl-aspartic acid fluoromethyl ketone inhibits the reaction [nimesulide results in increased cleavage of and results in increased activity of CASP8 protein] (PMID 19360361)
- benzyloxycarbonyl-isoleucyl-glutamyl-threonyl-aspartic acid fluoromethyl ketone inhibits the reaction [N,N-dimethylphytosphingosine results in increased cleavage of and results in increased activity of CASP8 protein] (PMID 19481559)
- benzyloxycarbonyl-isoleucyl-glutamyl-threonyl-aspartic acid fluoromethyl ketone inhibits the reaction [Okadaic Acid results in increased cleavage of and results in increased activity of CASP8 protein] (PMID 19084044)
- benzyloxycarbonyl-isoleucyl-glutamyl-threonyl-aspartic acid fluoromethyl ketone inhibits the reaction [[Resveratrol results in increased activity of CASP8 protein] which results in increased activity of CASP9 protein] (PMID 19423619)
- benzyloxycarbonyl-isoleucyl-glutamyl-threonyl-aspartic acid fluoromethyl ketone inhibits the reaction [Staurosporine results in increased cleavage of CASP8 protein] (PMID 24658017)
- [benzyloxycarbonyl-isoleucyl-glutamyl-threonyl-aspartic acid fluoromethyl ketone results in decreased activity of CASP8 protein] which results in decreased susceptibility to 1-(3',4',5'-trimethoxyphenyl)-3-(3'',4''-dimethoxy-2'-hydroxyphenyl)propane (PMID 20674558)
- [benzyloxycarbonyl-isoleucyl-glutamyl-threonyl-aspartic acid fluoromethyl ketone results in decreased activity of CASP8 protein] which results in decreased susceptibility to flavanone (PMID 22056764)
- [benzyloxycarbonyl-isoleucyl-glutamyl-threonyl-aspartic acid fluoromethyl ketone results in decreased activity of CASP8 protein] which results in decreased susceptibility to Hydrazones (PMID 22056764)
- [benzyloxycarbonyl-isoleucyl-glutamyl-threonyl-aspartic acid fluoromethyl ketone results in decreased activity of CASP8 protein] which results in decreased susceptibility to Plant Extracts (PMID 20229524)
- [benzyloxycarbonyl-isoleucyl-glutamyl-threonyl-aspartic acid fluoromethyl ketone results in decreased activity of CASP8 protein] which results in decreased susceptibility to PRODH protein (PMID 16619034)
- [benzyloxycarbonyl-isoleucyl-glutamyl-threonyl-aspartic acid fluoromethyl ketone results in decreased activity of CASP8 protein] which results in decreased susceptibility to Resveratrol (PMID 19561642)
- [benzyloxycarbonyl-isoleucyl-glutamyl-threonyl-aspartic acid fluoromethyl ketone results in decreased activity of CASP8 protein] which results in decreased susceptibility to TNFSF10 protein (PMID 23711929)
- [saikosaponin D co-treated with benzyloxycarbonyl-isoleucyl-glutamyl-threonyl-aspartic acid fluoromethyl ketone] results in decreased expression of CASP8 protein (PMID 37209937)
- benzyloxycarbonyl-isoleucyl-glutamyl-threonyl-aspartic acid fluoromethyl ketone inhibits the reaction [3-methyladenine promotes the reaction [ABT-737 promotes the reaction [Celecoxib results in increased cleavage of CASP9 protein]]] (PMID 20104024)
- benzyloxycarbonyl-isoleucyl-glutamyl-threonyl-aspartic acid fluoromethyl ketone inhibits the reaction [3-methyladenine promotes the reaction [Celecoxib promotes the reaction [ABT-737 results in increased cleavage of CASP9 protein]]] (PMID 20104024)
- benzyloxycarbonyl-isoleucyl-glutamyl-threonyl-aspartic acid fluoromethyl ketone inhibits the reaction [ABT-737 promotes the reaction [Celecoxib results in increased cleavage of CASP9 protein]] (PMID 20104024)
- benzyloxycarbonyl-isoleucyl-glutamyl-threonyl-aspartic acid fluoromethyl ketone inhibits the reaction [Celecoxib promotes the reaction [ABT-737 results in increased cleavage of CASP9 protein]] (PMID 20104024)
- benzyloxycarbonyl-isoleucyl-glutamyl-threonyl-aspartic acid fluoromethyl ketone inhibits the reaction [Mustard Gas results in increased activity of CASP9 protein] (PMID 20226831)
- benzyloxycarbonyl-isoleucyl-glutamyl-threonyl-aspartic acid fluoromethyl ketone inhibits the reaction [[Niflumic Acid co-treated with ciglitazone] results in increased cleavage of CASP9 protein] (PMID 21067863)
- benzyloxycarbonyl-isoleucyl-glutamyl-threonyl-aspartic acid fluoromethyl ketone inhibits the reaction [nimesulide results in increased cleavage of and results in increased activity of CASP9 protein] (PMID 19360361)
- benzyloxycarbonyl-isoleucyl-glutamyl-threonyl-aspartic acid fluoromethyl ketone inhibits the reaction [alpha-Tocopherol analog results in increased expression of DDIT3 protein] (PMID 20686688)
- benzyloxycarbonyl-isoleucyl-glutamyl-threonyl-aspartic acid fluoromethyl ketone inhibits the reaction [alpha-Tocopherol analog results in increased phosphorylation of EIF2A protein] (PMID 20686688)
- benzyloxycarbonyl-isoleucyl-glutamyl-threonyl-aspartic acid fluoromethyl ketone inhibits the reaction [artenimol results in increased cleavage of GSDME protein] (PMID 34655567)
- benzyloxycarbonyl-isoleucyl-glutamyl-threonyl-aspartic acid fluoromethyl ketone inhibits the reaction [artenimol results in increased secretion of IL18 protein] (PMID 34655567)
- benzyloxycarbonyl-isoleucyl-glutamyl-threonyl-aspartic acid fluoromethyl ketone inhibits the reaction [artenimol results in increased secretion of IL1B protein] (PMID 34655567)
- benzyloxycarbonyl-isoleucyl-glutamyl-threonyl-aspartic acid fluoromethyl ketone inhibits the reaction [alpha-Tocopherol analog results in increased phosphorylation of MAPK8 protein] (PMID 20686688)
- benzyloxycarbonyl-isoleucyl-glutamyl-threonyl-aspartic acid fluoromethyl ketone inhibits the reaction [alpha-Tocopherol analog results in increased phosphorylation of MAPK9 protein] (PMID 20686688)
- benzyloxycarbonyl-isoleucyl-glutamyl-threonyl-aspartic acid fluoromethyl ketone inhibits the reaction [ciglitazone promotes the reaction [Niflumic Acid results in increased cleavage of PARP1 protein]] (PMID 21067863)
